Angiogenic signalling pathways and (b) proposed mechanism for high-frequency EF regulation of angiogenic response
Regulation of endothelial MAPK/ERK signalling and capillary morphogenesis by low-amplitude electric field. Abdul Q. Sheikh, et al. J R Soc Interface. 2013 Jan 6;10(78):20120548. PMC3565781, F9

(a) Angiogenic signalling pathways and (b) proposed mechanism for high-frequency EF regulation of angiogenic response. Our results demonstrate that high-frequency EF enhances capillary morphogenesis and VEGF release via the MEK–cRaf step in the ERK pathway, with a possible involvement of Ca2+—and, to a lesser extent, eNOS-mediated MEK activation. The observed pro-angiogenic effects of EF are frequency-sensitive and are independent of VEGF binding to VEGFR2 receptor and PI3K signalling. A potential mechanism for these effects is that high-frequency EF may directly regulate the interaction of MEK protein with its binding partner cRaf (b), consistent with the possibility of gigahertz EF penetrating the cell membrane and affecting intracellular signalling. Thus, 7.5 GHz EF may enhance interaction between MEK and its binding partner (c-Raf or U0126), resulting in an increased complex formation, increased phosphorylation of MEK protein and activation of downstream MAPK/ERK pathway, ultimately leading to stimulation of angiogenic responses in the absence of U0126, or inhibition of angiogenic responses when U0126 is present.

Automatic matches of the figure's words to Homo sapiens gene names (unchecked): AIMP2, ANGPT1, ANGPT2, ANGPT4, AREG, BDNF, CSF1, EFNA1, EFNA2, EFNA3, EFNA4, EFNA5, EGF, EREG, FGF1, FGF10, FGF16, FGF17, FGF18, FGF19, FGF2, FGF20, FGF21, FGF22, FGF23, FGF3, FGF4, FGF5, FGF6, FGF7, FGF8, FGF9, FLT3LG, HGF, IGF1, IGF2, INS, KITLG, NGF, NTF3, NTF4, PDGFA, PDGFB, PDGFC, PDGFD, PGF, TGFA, VEGFA, VEGFB, VEGFC, VEGFD, ITGA1, ITGA10, ITGA11, ITGA2, ITGA2B, ITGA3, ITGA4, ITGA5, ITGA6, ITGA7, ITGA8, ITGA9, ITGAD, ITGAE, ITGAL, ITGAM, ITGAV, ITGAX, ITGB1, ITGB2, ITGB3, ITGB4, ITGB5, ITGB6, ITGB7, ITGB8, ITGBL1, KDR, KRAS, HRAS, NRAS, MAP2K7, MAP2K1, MAP2K2, PRRT2, PRKCA, PRKCB, PRKCD, PRKCE, PRKCG, PRKCH, PRKCI, PRKCQ, PRKCZ, PRKD3, RAF1, PIK3CA, PIK3CB, PIK3CD, PIK3CG, PIK3R3, PIK3R4, PIK3R5, PIK3R6, PIK3R1, PIK3R2, EPHB2, MAPK1, MAPK3, MAPK8, MAPK9, MAPK10, CRK, MAPK14, GRAP2, AHSA1, POLDIP2, MAPK11, MAPK12, MAPK13, NOS3, ENO4
